Organism: Mus musculus
Source: CORUM 5.0

Subunits:
Adgrv1
Ush2A
Whrn

Complex: Adgrv1-Ush2A-Whrn complex